Reaction catalysed:
- L-aspartate = fumarate + NH4(+)
Rhea reactions: L-aspartate = fumarate + NH4(+) (RHEA:16601)
Pathways recorded on its proteins:
- Amino-acid metabolism (1)

Swiss-Prot proteins (14 in 14 organisms):
- Bacillus sp: aspB (Q9LCC6)
- Bacillus subtilis (strain 168): ansB (P26899)
- Corynebacterium glutamicum (strain ATCC 13032 / DSM 20300 / JCM 1318 / BCRC 11384 / CCUG 27702 / LMG 3730 / NBRC 12168 / NCIMB 10025 / NRRL B-2784 / 534): aspA (Q59200)
- Escherichia coli (strain K12): aspA (P0AC38)
- Escherichia coli O157:H7: aspA (Q8XDS0)
- Escherichia coli O6:H1 (strain CFT073 / ATCC 700928 / UPEC): aspA (P0AC39)
- Haemophilus influenzae (strain ATCC 51907 / DSM 11121 / KW20 / Rd): aspA (P44324)
- Helicobacter pylori (strain ATCC 700392 / 26695) (Campylobacter pylori): aspA (P56149)
- Helicobacter pylori (strain J99 / ATCC 700824) (Campylobacter pylori J99): aspA (Q9ZLI5)
- Pseudomonas aeruginosa (strain ATCC 15692 / DSM 22644 / CIP 104116 / JCM 14847 / LMG 12228 / 1C / PRS 101 / PAO1): aspA (Q9HTD7)
- Pseudomonas alvandae (Pseudomonas canavaninivorans): JFQ02_04125 (P0DXC8)
- Pseudomonas fluorescens: aspA (P07346)
- Serratia marcescens: aspA (P33109)
- Shigella flexneri: aspA (P0AC40)

This is EC 4.3.1.1, aspartate ammonia-lyase.
Other names: aspartase; fumaric aminase
Class: Lyases (EC 4.-.-.-) > Carbon-nitrogen lyases (EC 4.3.-.-) > Ammonia-lyases (EC 4.3.1.-)
